Organism: Homo sapiens
Source: UniProt family, family

Members (17):
1. PARP1, PARP10, PARP11, PARP12, PARP14, PARP15, PARP16, PARP2, PARP3, PARP4, PARP6, PARP8, PARP9, TIPARP, TNKS, TNKS2, ZC3HAV1

Category: ARTD/PARP